Regulator: NXF2
Type: protein
Organism: Homo sapiens
Identifier: Q9GZY0
Protein name: Nuclear RNA export factor 2

Targets:
- NXF2 is a component of NXF2-NXT1 mRNA nuclear export factor complex (complex). PMID 25628361
- NXF2 is a component of NXF2-NXT2 mRNA nuclear export factor complex (complex). PMID 23754955